phosphoribosylanthranilate isomerase (EC 5.3.1.24): catalytic mechanism

Phosphoribosyl anthranilate isomerase is a key enzyme in the biosynthesis of tryptophan, catalysing the interconversion of the aminoaldose phosphoribosyl anthranilate (PRA) and the aminoketose 1-[(2-carboxyphen-yl) amino]-1-deoxyribulose 5-phosphate (CdRP). It shares significant structural and sequence homology to other aldose-ketose isomerases, notably the analogous enzyme in the Histidine biosynthesis pathway, HisA which catalyses a similar reaction. The two are assumed to follow the same mechanism, namely Amadori rearrangement with acid base catalysis.
Reference protein: N-(5'-phosphoribosyl)anthranilate isomerase, trpF (Q56320) of Thermotoga maritima (strain ATCC 43589 / DSM 3109 / JCM 10099 / NBRC 100826 / MSB8)
Reaction: N-(5-phosphonato-beta-D-ribosyl)anthranilate (CHEBI:18277) => 1-(2-carboxylatophenylamino)-1-deoxy-D-ribulose 5-phosphate(3-) (CHEBI:58613)

Catalytic residues:
- Cys7 (Cys7 in PDB 1lbm chain A, CATH 3.20.20.70): activator, hydrogen bond acceptor, hydrogen bond donor, proton acceptor, proton donor
- Asp126 (Asp126 in PDB 1lbm chain A, CATH 3.20.20.70): activator, hydrogen bond acceptor, hydrogen bond donor, proton acceptor, proton donor

Mechanism proposal 1 (rating 3 of 3): The general mechanism for this reaction is an Amadori rearrangement. Protonation of the ribosyl ring oxygen by Cys 7 results in ring opening and formation of an imine intermediate. This intermediate is electrophilic due to the positive charge on the nitrogen, so deprotonation of C2 by Asp 126 can occur, leading to the formation of the enol tautomer of the product, which rapidly tautomerises to the keto form, the product CdRP.
Step 1. Cys7 acts as a general base in the formation of a Schiff base. It is unkown whether this reaction proceeds through an acid/base catalysed Schiff base mechanism or a "push-pull" proton transfer. Here, the former mechanism has been depicted, as suggested by pKa studies [PMID:12356303].
Step 2. Asp126 abstracts a proton from the Schiff base, forming an enol-amine intermediate.
Step 3. Outside of the active site, solvent molecules facilitates the tautomerisation of the enol-amine form to the keto fom product.
Step 4. The two active site residues are reprotonated, ready for the next round of catalysis.
Chemical components: inferred reaction step, keto-enol tautomerisation, overall product formed, native state of enzyme regenerated, charge delocalisation, decyclisation, overall reactant used, intermediate formation, reaction occurs outside the enzyme, proton transfer, intramolecular nucleophilic substitution
References: Crystal Structure at 2.0 Å Resolution of Phosphoribosyl Anthranilate Isomerase from the HyperthermophileThermotoga maritima: Possible Determinants of Protein Stability†,# (PMID:9166771); Two (βα)8-Barrel Enzymes of Histidine and Tryptophan Biosynthesis Have Similar Reaction Mechanisms and Common Strategies for Protecting Their Labile Substrates†,‡ (PMID:12356303); A sugar isomerization reaction established on various (βα)₈-barrel scaffolds is based on substrate-assisted catalysis. (PMID:23109729)
